Anti-Influenza Effect and Mechanisms of Lentinan in an ICR Mouse Model
Anti-Influenza Effect and Mechanisms of Lentinan in an ICR Mouse Model. Huan Cui, et al. Front Cell Infect Microbiol. 2022;12:892864. PMC9163413, F8

LNT regulates the cytokine storm through the TLR4 signaling pathway and alleviates acute lung injury caused by influenza virus infection. This figure was drawn on Figdraw.

Text mining of the figure suggests these Homo sapiens genes: MYD88, TLR4, TRAF6, IL1B
Text mining of the figure suggests these Mus musculus genes: Myd88, Tlr4, Traf6, Il1b, Ie
